Exogenous Nucleotides Supplementation Attenuates Age‐Related Sarcopenia
Exogenous Nucleotides Supplementation Attenuates Age‐Related Sarcopenia. Xin Wu, et al. J Cachexia Sarcopenia Muscle. 2025 Aug;16(4). PMC12313545, F7

Schematic illustration summarizing the mechanisms by which NTs supplementation affects metabolites such as ketoleucine, 3‐Hydroxylisovalerylcarnitine, 3‐Methyl‐2‐oxovaleric_acid, downregulates Dkk3 and Mt1genes, further inhibits the Foxo signalling pathway, decreases Trim63 and Fbxo32 expression mainly and activates the mTOR/S6K pathway as well as inhibiting the p53 signalling pathway, thus reducing protein degradation, promoting muscle protein synthesis and improved sarcopenia

Text mining of the figure suggests these Homo sapiens genes: DKK3, MTOR, F3, FBXO32, TRIM63
Text mining of the figure suggests these Mus musculus genes: Mt1, Dkk3, Mtor, F3, Fbxo32, Trim63
